Organism: Pan troglodytes (Chimpanzee)

Member: E3 SUMO-protein ligase RanBP2, gene RANBP2, UniProt H2QII6, EC 2.3.2.-
  Location: Nucleus. Nucleus membrane. Nucleus, nuclear pore complex. Nucleus envelope
  Function: E3 SUMO-protein ligase which facilitates SUMO1 and SUMO2 conjugation by UBE2I. Involved in transport factor (Ran-GTP, karyopherin)-mediated protein import via the F-G repeat-containing domain which acts as a docking site for substrates. Component of the nuclear export pathway. Specific docking site for the nuclear export factor exportin-1. Inhibits EIF4E-dependent mRNA export. Sumoylates PML at 'Lys-490' which is essential for the proper assembly of PML-NB. Recruits BICD2 to the nuclear envelope and cytoplasmic stacks of nuclear pore complex known as annulate lamellae during G2 phase of cell cycle (By similarity). Binds single-stranded RNA (in vitro) (PubMed:22959972). Probable inactive PPIase with no peptidyl-prolyl cis-trans isomerase activity.

Pathway: protein sumoylation (protein modification) in Pan troglodytes (Chimpanzee).
